NCOR1: innate immunity interactions
Curated in InnateDB. Organism: Homo sapiens.

Complex of 3 interactors (physical association). affinity chromatography technology, kidney cell line, PMID 12150997
Complex of 3 interactors (physical association). gst pull down, PMID 12150997; coimmunoprecipitation, kidney cell line, PMID 12150997
NCOR1 interacts with ABCB11 (physical association; ABCB11 dna). chromatin immunoprecipitation assay, epithelial cell, hepatoma cell line, PMID 25675114
NCOR1 interacts with IL1B (physical association; IL1B dna). chromatin immunoprecipitation assays, monocyte, peripheral blood, PMID 19864602
NCOR1 interacts with NOS2 (physical association; NOS2 dna). chromatin immunoprecipitation assays, monocyte, peripheral blood, PMID 19864602
NCOR1 physically interacts with EMD (physical interaction). anti tag coimmunoprecipitation, epithelial cell, cervical cancer cell line, PMID 17620012
NCOR1 physically interacts with ERBB4 (physical interaction). coimmunoprecipitation, kidney cell line, PMID 17018285
NCOR1 physically interacts with TAB2 (physical interaction). coimmunoprecipitation, kidney cell line, PMID 12150997; gst pull down, PMID 12150997; two hybrid, PMID 12150997; pull down, PMID 12150997
NCOR1 physically interacts with Tab2 (physical interaction). coimmunoprecipitation, kidney cell line, PMID 17018285
NFKBIA physically interacts with NCOR1 (physical interaction). anti tag coimmunoprecipitation, kidney cell line, PMID 15536134
SQSTM1 physically interacts with NCOR1 (physical interaction). pull down, epithelial cell, kidney cell line, PMID 14702098